Organism: Bacillus pumilus SAFR-032
Source: RegPrecise 3
Regulator type: RNA regulatory element
Size: 25 genes in 9 operons
Method: comparative genomics reconstruction; positions are relative to the first gene's start codon

Regulated operons:
Operon mtnW-mtnX-mtnB-mtnD
  Element: TCTTATCAAGAGTAG... at -173 (score 86.4)
  mtnW (BPUM_1252): 2,3-diketo-5-methylthiopentyl-1-phosphate enolase
  mtnX (BPUM_1253): 2-hydroxy-3-keto-5-methylthiopentenyl-1-phosphate phosphatase
  mtnB (BPUM_1254): Methylthioribulose-1-phosphate dehydratase (EC 4.2.1.109)
  mtnD (BPUM_1255): 1,2-dihydroxy-3-keto-5-methylthiopentene dioxygenase (EC 1.13.11.54)
Operon mtnK-mtnA
  Element: TCTCTTATCGAGAGT... at -239 (score 62)
  mtnK (BPUM_1250): 5-methylthioribose kinase (EC 2.7.1.100)
  mtnA (BPUM_1249): Methylthioribose-1-phosphate isomerase (EC 5.3.1.23)
Operon mtrB-mtrA-mtrC
  Element: TCTCTTATCAAGAGA... at -280 (score 94.7)
  mtrB (BPUM_3498): Methythioribose ABC transport system, substrate-binding protein
  mtrA (BPUM_3497): Methythioribose ABC transport system, ATP-binding protein
  mtrC (BPUM_3496): Methythioribose ABC transport system, permease protein
Operon metK
  Element: ACTCTTATCCCGAGT... at -330 (score 72.2)
  metK (BPUM_2686): S-adenosylmethionine synthetase (EC 2.5.1.6)
Operon metN-metP-metQ
  Element: TCTCTTATTAAGAGA... at -264 (score 86.4)
  metN (BPUM_2932): Methionine ABC transporter ATP-binding protein
  metP (BPUM_2931): Methionine ABC transporter permease protein
  metQ (BPUM_2930): Methionine ABC transporter substrate-binding protein
Operon metI-metC
  Element: TCTTATCGTGAGAGG... at -200 (score 92.6)
  metI (BPUM_1119): Cystathionine gamma-synthase (EC 2.5.1.48)
  metC (BPUM_1120): Cystathionine beta-lyase (EC 4.4.1.8)
Operon metF-metH
  Element: TTTCTTATCAAGAGA... at -198 (score 96.7)
  metF (BPUM_1027): 5,10-methylenetetrahydrofolate reductase (EC 1.5.1.20) / Homolog of homocysteine-binding domain
  metH (BPUM_1026): 5-methyltetrahydrofolate--homocysteine methyltransferase (EC 2.1.1.13)
Operon metE2
  Element: CCTTATTAAGAGTGG... at -199 (score 79.4)
  metE2 (BPUM_3562): Putative methionine synthase II (cobalamin-independent)
Operon cysH-cysP-sat-cysC-cysG-sirB-sirC
  Element: ACTTATCCAGAGAGG... at -336 (score 90.1)
  cysH (BPUM_1456): Phosphoadenylyl-sulfate reductase [thioredoxin] (EC 1.8.4.8) / Adenylyl-sulfate reductase [thioredoxin] (EC 1.8.4.10)
  cysP (BPUM_1457): Sulfate permease, Pit-type
  sat (BPUM_1458): Sulfate adenylyltransferase, dissimilatory-type (EC 2.7.7.4)
  cysC (BPUM_1459): Adenylylsulfate kinase (EC 2.7.1.25)
  cysG (BPUM_1460): Uroporphyrinogen-III methyltransferase (EC 2.1.1.107)
  sirB (BPUM_1461): Sirohydrochlorin ferrochelatase (EC 4.99.1.4)
  sirC (BPUM_1462): Siroheme synthase / Precorrin-2 oxidase (EC 1.3.1.76)

Regulon: SAM regulon
Biological process: Methionine biosynthesis
Effector: S-adenosylmethionine
Regulator family: RF00162
Regulog: SAM - Bacillales
